MNXR161574: Phospholipid: diacylglycerol acyltransferase (18:2(9Z,12Z)/16:0/16:1(9Z))

Reaction: 1,2-Diacyl-sn-glycerol(18:2(9Z,12Z)/16:0) + Phosphatidylethanolamine(18:0/16:1(9Z)) = Triacylglycerol (18:2(9Z,12Z)/16:0/16:1(9Z)) + 1-octadecanoyl-sn-glycero-3-phosphoethanolamine
Not balanced or not checked.
Compounds:
- 1,2-Diacyl-sn-glycerol(18:2(9Z,12Z)/16:0) (MNXM1091552; biggM:12dgr182n6160)
- Phosphatidylethanolamine(18:0/16:1(9Z)) (MNXM1093868; biggM:pe1801619Z)
- Triacylglycerol (18:2(9Z,12Z)/16:0/16:1(9Z)) (MNXM1094222; biggM:tag182n61601619Z)
- 1-octadecanoyl-sn-glycero-3-phosphoethanolamine (MNXM722840; chebi:75036), C23H48NO7P, charge 0, SMILES CCCCCCCCCCCCCCCCCC(=O)OC[C@@H](O)COP(=O)([O-])OCC[NH3+]

The same reaction in each source database:
- BiGG PLDAGAT_LNA_PALM_HDE_PE_12_c (Phospholipid: diacylglycerol acyltransferase (18:2(9Z,12Z)/16:0/16:1(9Z))): 1-Acyl-sn-glycero-3-phosphoethanolamine (n-C18:0) + Triacylglycerol (18:2(9Z,12Z)/16:0/16:1(9Z)) = 1,2-Diacyl-sn-glycerol(18:2(9Z,12Z)/16:0) + Phosphatidylethanolamine(18:0/16:1(9Z))
